Organism: Homo sapiens
Source: HPA subcellular, additional location

Members (10):
1. ATP23, CDC14B, FLRT3, IRF2, MCMBP, MLKL, NR2C1, PALS1, TENM3, TERB1

Category: Cell Junctions;Cytosol